Organism: Pseudomonas aeruginosa PAO1
Location: Periplasmic
General function: protein transport, protein import
Specific function: protein binding

Gene Ontology:
Component: periplasmic space
Function: protein binding
Process: protein transport; protein import

Protein: TolB protein (tolB, PA0972)